Monensin biosynthesis: steps and enzymes across species

Class: Antifungal biosynthesis. Curated in 1 organisms.

Members:
- Monensin polyketide synthase acyl carrier protein, 1 protein
- Putative polyketide beta-ketoacyl synthase 1 (EC 2.3.1.-), 1 protein
- Putative polyketide beta-ketoacyl synthase 2 (EC 2.3.1.-), 1 protein
- Monensin polyketide synthase putative ketoacyl reductase (EC 1.3.1.-), 1 protein
- Granaticin polyketide synthase bifunctional cyclase/dehydratase, 1 protein
